Transcription factor: Ep300 (E1A binding protein p300)
Species: Mus musculus
Database: TRRUST v2
Content: regulatory links found by sentence-based text mining and checked by hand

Activated targets (22):
- Cav3 (caveolin 3): PMID 15199055
- Cdkn1a (cyclin dependent kinase inhibitor 1A): PMID 21245169
- Col2a1 (collagen, type II, alpha 1): PMID 19828133
- Cpt1b (carnitine palmitoyltransferase 1b, muscle): PMID 15199055
- Cryab (crystallin, alpha B): PMID 11943779
- Dnmt1 (DNA methyltransferase 1): PMID 12071960
- Fos (Fos proto-oncogene, AP-1 transcription factor subunit): PMID 15860545
- Hinfp (histone H4 transcription factor): PMID 17826007
- Hmox1 (heme oxygenase 1): PMID 15833736
- Mmp9 (matrix metallopeptidase 9): PMID 20534877
- Mt1 (metallothionein 1): PMID 21467744
- Myb (Myb proto-oncogene, transcription factor): PMID 11585920
- Myod1 (myogenic differentiation 1): PMID 23928680, 9029156
- Neurod1 (neurogenic differentiation 1): PMID 14752053
- Npr1 (natriuretic peptide receptor 1): PMID 19487584, 24451378
- Nr0b2 (nuclear receptor subfamily 0, group B, member 2): PMID 18842595
- Pparg (peroxisome proliferator activated receptor gamma): PMID 18710950
- Ptgs2 (prostaglandin-endoperoxide synthase 2): PMID 14976201, 24287977
- Spp1 (secreted phosphoprotein 1): PMID 18410224
- Stat5a (signal transducer and activator of transcription 5A): PMID 21356387
- Tnfsf10 (tumor necrosis factor (ligand) superfamily, member 10): PMID 22415975
- Tnfsf13b (tumor necrosis factor (ligand) superfamily, member 13b): PMID 17869641

Repressed targets (5):
- Flt4 (FMS-like tyrosine kinase 4): PMID 23284731
- Ccnd1 (cyclin D1): PMID 18472397, 23208497
- Tff2 (trefoil factor 2 (spasmolytic protein 1)): PMID 19541923
- Nr1h4 (nuclear receptor subfamily 1, group H, member 4): PMID 18842595
- Col1a2 (collagen, type I, alpha 2): PMID 14520013

Targets, direction not stated (33):
- Txnip (thioredoxin interacting protein): PMID 19411249
- Ccnb2 (cyclin B2): PMID 12482752
- Creb1 (cAMP responsive element binding protein 1): PMID 22815486
- F7 (coagulation factor VII): PMID 19996301
- mt-Co2 (cytochrome c oxidase II, mitochondrial): PMID 21436263
- Mmp2 (matrix metallopeptidase 2): PMID 23208497
- Nos2 (nitric oxide synthase 2, inducible): PMID 14662860
- Smad3 (SMAD family member 3): PMID 16619037
- Wnt4 (WNT family member 4): PMID 15964998
- Klf5 (Kruppel-like transcription factor 5): PMID 16102021
- Pou5f1 (POU domain, class 5, transcription factor 1): PMID 23272250
- Irs1 (insulin receptor substrate 1): PMID 21774670
- Fasn (fatty acid synthase): PMID 22279139
- Axin2 (axin 2): PMID 23208497
- Ldha (lactate dehydrogenase A): PMID 9632793
- Edn1 (endothelin 1): PMID 23208497
- Hrh4 (histamine receptor H4): PMID 12738767
- Irf2 (interferon regulatory factor 2): PMID 12738767
- Rs1 (retinoschisis (X-linked, juvenile) 1 (human)): PMID 18927113
- Chrne (cholinergic receptor, nicotinic, epsilon polypeptide): PMID 17304221
- Bglap (bone gamma carboxyglutamate protein): PMID 18410224
- Il6 (interleukin 6): PMID 10542243, 20351184
- Gata4 (GATA binding protein 4): PMID 25101666
- Npas2 (neuronal PAS domain protein 2): PMID 14645221
- Clock (clock circadian regulator): PMID 14645221
- Fn1 (fibronectin 1): PMID 17065349
- Scd1 (stearoyl-Coenzyme A desaturase 1): PMID 22279139
- Rarb (retinoic acid receptor, beta): PMID 20164929
- Socs3 (suppressor of cytokine signaling 3): PMID 17947670, 18571793
- Mef2c (myocyte enhancer factor 2C): PMID 24750843
- Birc5 (baculoviral IAP repeat-containing 5): PMID 15782138
- Aldh3a1 (aldehyde dehydrogenase family 3, subfamily A1): PMID 18436815
- Tapbp (TAP binding protein): PMID 20663889
